Caption: Schematic diagrams of the dopamine biosynthetic pathway and the 4-gene-vector. (A) The dopamine biosynthetic pathway. Tyro-sine hydroxylase (TH) converts tyrosine to l-DOPA, and aromatic amino acid decarboxylase (AADC) converts l-DOPA to dopamine. Cytoplasmic dopamine feedback inhibits TH (dashed line). Vesicular monoamine transporter 2 (VMAT-2) transports dopamine into synaptic vesicles. The cofactor for TH, tetrahydrobiopterin (BH4), is synthesized in three steps: GTP cyclohydrolase I (GTP CH I) converts GTP to d-erythro-7,8-dihydroneopterin triphosphate (NH2P3); 6-pyruvoyltetrahydropterin synthase produces 6-pyruvoyltetrahydropterin (PPH4); and sepiapterin reductase produces BH4. (B) The 4-gene-vector, pINS-TH-NFH- flag-th/ires/aadc/INS-TH-NFHha-vmat/ires/gt-pch. An HSV-1 origin of DNA replication (oris, solid circle) and an HSV-1 a sequence (contains the packaging site, checkered segment) support DNA replication and packaging into HSV-1 particles, respectively. The vector contains two transcription units: the first transcription unit contains the INS-TH-NFH promoter (horizontally hatched segment), FLAG-TH (gray segment), an IRES (vertically hatched segment), a human AADC cDNA (gray segment), and the second intron and polyadenylation site from the mouse β-globin gene (triangle and Poly A, respectively). The second transcription unit contains the INS-TH-NFH promoter, an HA-VMAT-2 cDNA, an IRES, a human GTP CH I cDNA, and the second intron and polyadenylation site from the mouse β-globin gene. A cassette of three polyadenylation sites (cross-hatched segment) was inserted 3′ to the HSV-1 immediate-early (IE) 4/5 promoter to reduce any effects this promoter might have on recombinant gene expression. Sequences from pBR322 (solid segment) were included to support propagation of the vector in E. coli.
Paper: Coexpression of Tyrosine Hydroxylase, GTP Cyclohydrolase I, Aromatic Amino Acid Decarboxylase, and Vesicular Monoamine Transporter 2 from a Helper Virus-Free Herpes Simplex Virus Type 1 Vector Supports High-Level, Long-Term Biochemical and Behavioral Correction of a Rat Model of Parkinson’s Disease. MEI SUN, et al. Hum Gene Ther. ;15(12):1177-1196. PMC2581868, F1
Pathway figure: Schematic diagrams of the dopamine biosynthetic pathway and the 4-gene-vector
